Pathway figure: Major phospholipid biosynthetic pathways, genes involved, and subcellular localization of the encoded enzymes.PTDSS1,PCYT1A, andPISD from this study (all in red font) are associated with syndromic skeletal dysplasias
Paper: The Liberfarb syndrome, a multisystem disorder affecting eye, ear, bone, and brain development, is caused by a founder pathogenic variant in the PISD gene. Virginie G. Peter, et al. Genet Med. 2019;21(12):2734-2743. PMC6892740, F4
Automatic matches of the figure's words to Homo sapiens gene names (unchecked): ETNK2, PCYT2, CHKB, CHKA, PCYT1B, PCYT1A, CHPT1, CEPT1, PEMT, PC, PTDSS1, PISD, PTDSS2

Caption: Major phospholipid biosynthetic pathways, genes involved, and subcellular localization of the encoded enzymes.PTDSS1,PCYT1A, andPISD from this study (all in red font) are associated with syndromic skeletal dysplasias. PE is synthesized from two main pathways: the CDP-ethanolamine pathway (Kennedy pathway),, and the PS decarboxylation (PISD) pathway, which takes place in inner mitochondrial membrane.,CDP-etn CDP-ethanolamine;CEPT1 choline/ethanolamine phosphotransferase 1; CHKA,B choline kinase; PCYT1A,B, phosphate cytidylyltransferase; CHPT1 choline phosphotransferase 1; ER endoplasmic reticulum; ETNK2 ethanolamine kinase; MAM mitochondria-associated membranes;PC phosphatidylcholine;PCYT2 phosphate cytidylyltransferase 2, ethanolamine; PE phosphatidylethanolamine; PEMT phosphatidylethanolamine N-methytransferase;PISD phosphatidylserine decarboxylase; PS phosphatidylserine; PTDSS1,2 phosphatidylserine synthase.
